MNXR168036: reaction in the MetaNetX namespace

Reaction: H(+) (MNXM1) + butanoate (MNXM458) + 1-O-hexadecyl-sn-glycero-3-phosphocholine (MNXM60417) = 1-O-hexadecyl-2-butanoyl-sn-glycero-3-phosphocholine (MNXM70827) + H2O (WATER)
Mass and charge balanced.

The same reaction in each source database:
- Rhea 41692: 1-O-hexadecyl-2-butanoyl-sn-glycero-3-phosphocholine + H2O = 1-O-hexadecyl-sn-glycero-3-phosphocholine + butanoate + H(+)
